KLF15 (Homo sapiens): relations recorded in PhosphoSitePlus

KLF15 has its phosphorylation controlled by MAPK6 [PMID 37853052].